# Aldo-keto reductases
Organism: Homo sapiens
Source: HGNC, mainclass

Members (16):
AKR1A1, AKR1B1, AKR1B10, AKR1B15, AKR1C1, AKR1C2, AKR1C3, AKR1C4, AKR1C8, AKR1D1, AKR1E2, AKR7A2, AKR7A3, KCNAB1, KCNAB2, KCNAB3